CQD2 (SGD:S000004243)
Organism: Saccharomyces cerevisiae S288C
Type: Gene Ontology causal activity model

Annotated activities:
- CQD2 has no recorded molecular function [no data found: GO_REF:0000015]
- CQD2 acts in lipid homeostasis [genetic interaction: PMID 23781023]
- CQD2 acts in mitochondrion organization [genetic interaction: PMID 23781023]
Other statements:
- CQD2 (located in mitochondrial inner membrane) [direct assay: PMID 23781023]
- CQD2 (located in mitochondrial membrane) [direct assay: PMID 23781023]
- CQD2 (located in mitochondrion) [high throughput direct assay: PMID 16823961]